Organism: Escherichia coli K-12
EC: 1.14.13.127

## Function
Involved in 3-(3-hydroxyphenyl)propionate hydroxylase activity. Catalyzes the insertion of one atom of molecular oxygen into position 2 of the phenyl ring of 3-(3- hydroxyphenyl)propionate (3-HPP) and hydroxycinnamic acid (3HCI).

## Reactions catalysed
3-(3-Hydroxyphenyl)propanoic acid + NADH + Hydrogen Ion + Oxygen => 3-(2,3-dihydroxyphenyl)propanoate + NAD + Water
m-Coumaric acid + Hydrogen Ion + NADH + Oxygen => NAD + Water + 2-Hydroxy-3-(4-hydroxyphenyl)propenoic acid

Enzyme or complex: 3-(3-hydroxyphenyl)propionate 2-hydroxylase (3-(3-hydroxy-phenyl)propionate/3-hydroxycinnamic acid hydroxylase, mhpA, UniProt P77397)